Reaction: H(+) (MNXM1) + CoA (MNXM727276) + 18-carboxy-dinor-LTE4 (MNXM734412) = CoA-omega-COOH-dinor-LTE4 (MNXM736786) + H2O (WATER)
Mass and charge balanced.
Compounds:
- H(+) (MNXM1; mnx:PROTON), H, charge 1, SMILES [H+]
- CoA (MNXM727276; chebi:57287), C21H32N7O16P3S, charge -4, SMILES CC(C)(COP(=O)([O-])OP(=O)([O-])OC[C@H]1O[C@@H](N2C=NC3=C2N=CN=C3N)[C@H](O)[C@@H]1OP(=O)([O-])[O-])[C@@H](O)C(=O)NCCC(=O)NCCS
- 18-carboxy-dinor-LTE4 (MNXM734412; biggM:CE6193), C21H29NO7S, charge -2, SMILES [NH3+][C@H](CS[C@H](/C=C/C=C/C=C\C/C=C\CCC(=O)[O-])[C@@H](O)CCCC(=O)[O-])C(=O)[O-]
- CoA-omega-COOH-dinor-LTE4 (MNXM736786; biggM:CE6188), C42H60N8O22P3S2, charge -5, SMILES CC(C)(COP(=O)([O-])OP(=O)([O-])OC[C@H]1O[C@@H](N2C=NC3=C(N)N=CN=C32)[C@@H](O)[C@H]1OP(=O)([O-])[O-])C(O)C(=O)NCCC(=O)NCCSC(=O)CC/C=C\C/C=C\C=C\C=C\[C@@H](SC[C@@H]([NH3+])C(=O)[O-])[C@@H](O)CCCC(=O)[O-]
- H2O (WATER; mnx:WATER), H2O, charge 0, SMILES [H]O[H]

The same reaction in each source database:
- BiGG: Coenzyme A + H+ + 18-carboxy-dinor-LTE4 = H2O H2O + CoA-omega-COOH-dinor-LTE4

Names: RE3574

Source identifiers: BiGG RE3574X
MetaNetX MNXR103976
